Reaction: a dihydroceramide + H2O = sphinganine + a carboxylate
Not balanced or not checked.
Compounds:
- a dihydroceramide (MNXM1108388; metacycM:CPD3DJ-82), C19H38NO3*, charge 0, SMILES [*]C(=O)N[C@@H](CO)[C@H](O)CCCCCCCCCCCCCCC
- H2O (WATER; mnx:WATER), H2O, charge 0, SMILES [H]O[H]
- sphinganine (MNXM733692; chebi:57817), C18H40NO2, charge 1, SMILES CCCCCCCCCCCCCCC[C@@H](O)[C@@H]([NH3+])CO
- a carboxylate (MNXM739617; metacycM:Carboxylates), CO2*, charge -1, SMILES [*]C(=O)[O-]

The same reaction in each source database:
- MetaCyc: a dihydroceramide + H2O <=> sphinganine + a carboxylate

Names: ceramidase
EC numbers: 3.5.1.23 (ceramidase)
Source identifiers: MetaCyc RXN-13733
MetaNetX MNXR149609
